IMP biosynthesis via de novo pathway in Finegoldia magna (strain ATCC 29328 / DSM 20472 / WAL 2508) (Peptostreptococcus magnus)

Class: Purine metabolism

Sub-pathway: 5-amino-1-(5-phospho-D-ribosyl)imidazole from N(2)-formyl-N(1)-(5-phospho-D-ribosyl)glycinamide
Step 2 of 2: Phosphoribosylformylglycinamidine cyclo-ligase, gene purM (FMG_0311), UniProt B0S0R2, EC 6.3.3.1
  2-formamido-N(1)-(5-O-phospho-beta-D-ribosyl)acetamidine + ATP = 5-amino-1-(5-phospho-beta-D-ribosyl)imidazole + ADP + phosphate + H(+) [RHEA:23032]
  Location: Cytoplasm
  Evidence for the pathway: by sequence model

Sub-pathway: 5-amino-1-(5-phospho-D-ribosyl)imidazole-4-carboxamide from 5-amino-1-(5-phospho-D-ribosyl)imidazole-4-carboxylate
Step 1 of 2: Phosphoribosylaminoimidazole-succinocarboxamide synthase, gene purC (FMG_1363), UniProt B0S341, EC 6.3.2.6
  5-amino-1-(5-phospho-D-ribosyl)imidazole-4-carboxylate + L-aspartate + ATP = (2S)-2-[5-amino-1-(5-phospho-beta-D-ribosyl)imidazole-4-carboxamido]succinate + ADP + phosphate + 2 H(+) [RHEA:22628]
  Evidence for the pathway: by sequence model
